Complex: EIF3 core complex (EIF3A, EIF3B, EIF3G, EIF3I)
Species: Homo sapiens
Database: CORUM
Description: EIF3b appears to be a central scaffolding subunit.
Functions: translational initiation
Cell line: HeLa cells, HEK293 cells
Purification: pull down
Reference: PMID 14688252

Subunits (4):
- EIF3A (eukaryotic translation initiation factor 3 subunit A): Eukaryotic translation initiation factor 3 subunit A
- EIF3B (eukaryotic translation initiation factor 3 subunit B): Eukaryotic translation initiation factor 3 subunit B
- EIF3G (eukaryotic translation initiation factor 3 subunit G): Eukaryotic translation initiation factor 3 subunit G
- EIF3I (eukaryotic translation initiation factor 3 subunit I): Eukaryotic translation initiation factor 3 subunit I
